Organism: Homo sapiens
Source: UniProt tissue, tissue

Members (4):
1. ARPP21, RORC, SLAMF1, TCL1A

Category: Immature thymocytes